MNXR107812: sinapoyl-CoA:D-glucarate O-sinapoyltransferase

Reaction: D-glucarate + (E)-sinapoyl-CoA = O-sinapoylglucaric acid + CoA
Not balanced or not checked.
Compounds:
- D-glucarate (MNXM1107695; chebi:30612), C6H8O8, charge -2, SMILES O=C([O-])[C@@H](O)[C@@H](O)[C@H](O)[C@@H](O)C(=O)[O-]
- (E)-sinapoyl-CoA (MNXM953; chebi:57393), C32H42N7O20P3S, charge -4, SMILES COC1=CC(/C=C/C(=O)SCCNC(=O)CCNC(=O)[C@H](O)C(C)(C)COP(=O)([O-])OP(=O)([O-])OC[C@H]2O[C@@H](N3C=NC4=C3N=CN=C4N)[C@H](O)[C@@H]2OP(=O)([O-])[O-])=CC(OC)=C1O
- O-sinapoylglucaric acid (MNXM12506; chebi:16681)
- CoA (MNXM727276; chebi:57287), C21H32N7O16P3S, charge -4, SMILES CC(C)(COP(=O)([O-])OP(=O)([O-])OC[C@H]1O[C@@H](N2C=NC3=C2N=CN=C3N)[C@H](O)[C@@H]1OP(=O)([O-])[O-])[C@@H](O)C(=O)NCCC(=O)NCCS
EC numbers: 2.3.1.131 (glucarate O-hydroxycinnamoyltransferase)

The same reaction in each source database:
- KEGG R02899 (sinapoyl-CoA:D-glucarate O-sinapoyltransferase): Sinapoyl-CoA + D-Glucarate <=> CoA + O-Sinapoylglucarate
